MNXR156306: 17-methyl-hexa-decanoyl-ACP exchange

Reaction: 17-methyl-hexa-decanoyl-ACP (MNXM1091639) [side 1] = 17-methyl-hexa-decanoyl-ACP (MNXM1091639) [side 2]
Mass and charge balanced. Transport between compartments.
Compounds:
- 17-methyl-hexa-decanoyl-ACP (MNXM1091639; biggM:17mhdACP)

The same reaction in each source database:
- BiGG EX_17mhdACP_e (17-methyl-hexa-decanoyl-ACP exchange): 17-methyl-hexa-decanoyl-ACP [model boundary] = 17-methyl-hexa-decanoyl-ACP [extracellular]
